A drug

Properties
  Formula: C8H19NO6S2. C7H8O3S
  Exact mass: 461.0848
  Mol weight: 461.58

Efficacy
  Antineoplastic, Alkylating agent

Targets
  DNA

Class
  Antineoplastic
  DG01677  Alkylating agent
  DG01721  Methanesulfonate derivative

The drug described above: Improsulfan tosilate (JAN)
KEGG drug D01497

Classification
  Drug groups > Antineoplastic > DG01677  Alkylating agent > DG01721  Methanesulfonate derivative

Cross-references
  CAS: 32784-82-0
  PubChem: 7848560
  ChEBI: 31694
  LigandBox: D01497
  J-GLOBAL: J447.389B
